UDP-alpha-D-glucuronate + H(+) = UDP-alpha-D-apiose + CO2
Rhea reaction RHEA:70523

Participants:
- UDP-alpha-D-glucuronate [UDP-α-D-glucuronate(3−)]: CHEBI:58052; formula C15H19N2O18P2, charge -3; SMILES O=C([O-])[C@H]1O[C@H](OP(=O)([O-])OP(=O)([O-])OC[C@H]2O[C@@H](n3ccc(=O)[nH]c3=O)[C@H](O)[C@@H]2O)[C@H](O)[C@@H](O)[C@@H]1O
- H(+) [hydron]: CHEBI:15378; formula H, charge 1; SMILES [H+]
- UDP-alpha-D-apiose [UDP-α-D-apiose(2−)]: CHEBI:73883; formula C14H20N2O16P2, charge -2; SMILES O=c1ccn([C@@H]2O[C@H](COP(=O)([O-])OP(=O)([O-])O[C@H]3OC[C@](O)(CO)[C@H]3O)[C@@H](O)[C@H]2O)c(=O)[nH]1
- CO2 [carbon dioxide]: CHEBI:16526; formula CO2, charge 0; SMILES O=C=O
Reaction SMILES (left to right): O=C1C=CN([C@@H]2O[C@H](COP(=O)([O-])OP(=O)([O-])O[C@H]3O[C@H](C(=O)[O-])[C@@H](O)[C@H](O)[C@H]3O)[C@@H](O)[C@H]2O)C(=O)N1.[H+]>>O=C1C=CN([C@@H]2O[C@H](COP(=O)([O-])OP(=O)([O-])O[C@H]3OC[C@](O)(CO)[C@H]3O)[C@@H](O)[C@H]2O)C(=O)N1.O=C=O
Status: approved, chemically balanced.
Gene Ontology function: GO:0102765 UDP-D-apiose synthase activity
Cross-references: MetaCyc RXN-7770; KEGG R01386

Enzymes curated in Swiss-Prot (2 proteins, 1 organisms):
- Arabidopsis thaliana (Mouse-ear cress): AXS2, UDP-D-apiose/UDP-D-xylose synthase 2 (Q9SGE0; physiological direction left-to-right; by similarity); AXS1, UDP-D-apiose/UDP-D-xylose synthase 1 (Q9ZUY6; physiological direction left-to-right; experimental; PMID:12969423)

Literature: PMID:12969423, PMID:28931093, PMID:5737946, PMID:31844840, PMID:27551039
